XMP biosynthesis via salvage pathway in Cereibacter sphaeroides (strain ATCC 17029 / ATH 2.4.9) (Rhodobacter sphaeroides)

Class: Purine metabolism

Sub-pathway: XMP from xanthine
Step 1 of 1: Xanthine-guanine phosphoribosyltransferase, gene gpt (Rsph17029_1017), UniProt A3PIG2, EC 2.4.2.-, 2.4.2.22
  guanine + 5-phospho-alpha-D-ribose 1-diphosphate => GMP + diphosphate [RHEA:25424]
  xanthine + 5-phospho-alpha-D-ribose 1-diphosphate => XMP + diphosphate [RHEA:10800]
  hypoxanthine + 5-phospho-alpha-D-ribose 1-diphosphate => IMP + diphosphate [RHEA:17973]
  Cofactors: Mg(2+)
  Location: Cell inner membrane; Peripheral membrane protein
  Function: Purine salvage pathway enzyme that catalyzes the transfer of the ribosyl-5-phosphate group from 5-phospho-alpha-D-ribose 1-diphosphate (PRPP) to the N9 position of the 6-oxopurines guanine and xanthine to form the corresponding ribonucleotides GMP (guanosine 5'-monophosphate) and XMP (xanthosine 5'-monophosphate), with the release of PPi. To a lesser extent, also acts on hypoxanthine.
  Evidence for the pathway: by sequence model
